Reactions and enzymes of one metabolic pathway
- 2-(omega-methylthio)alkylmalate dehydratase (EC 4.2.1.170) [Arabidopsis thaliana IIL1, SSU2, SSU3]; no enzyme assigned: 2-(2-methylthio)ethylmalate = 2-(2-methylthio)ethylmaleate + H2O
   note: natural substrates
   ids: MetaCyc RXN-18182; BRENDA BS438076
- methylthioalkylmalate synthase (EC 2.3.3.17) [Arabidopsis thaliana MAM1, MAM2, MAM3]: 2-oxo-4-methylthiobutanoate + acetyl-CoA + H2O = 2-(2'-methylthio)ethylmalate + CoA
   note: natural substrates
   ids: KEGG R08619; MetaCyc RXN-2202; BRENDA BS438092
- methionine transaminase (EC 2.6.1.88) [Escherichia coli K-12 ybdL; Arabidopsis thaliana BCAT3, BCAT4, ISS1]: L-methionine + 2-oxo carboxylate = 4-(methylsulfanyl)-2-oxobutanoate + proteinogenic amino acid
   note: natural substrates, generic, protein
   ids: MetaCyc R15-RXN
- no enzyme assigned: 2-[(2'-methylsulfanyl)ethyl]maleate + H2O = 3-[(2'-methylsulfanyl)ethyl]malate
   note: natural substrates
   ids: MetaCyc RXN-18183
-  (EC 2.6.1): 5-(methylsulfanyl)-2-oxopentanoate + proteinogenic amino acid = L-homomethionine + 2-oxo carboxylate
   note: natural substrates, generic, protein
   ids: MetaCyc RXN-2205
-  (EC 1.1.1): 3-[(2'-methylsulfanyl)ethyl]malate + NAD+ = 2-[2-(methylsulfanyl)ethyl]-3-oxobutanedioate + NADH + H+
   note: natural substrates
   ids: MetaCyc RXN-2204
- no enzyme assigned: 2-[2-(methylsulfanyl)ethyl]-3-oxobutanedioate + H+ = 5-(methylsulfanyl)-2-oxopentanoate + CO2
   note: natural substrates
   ids: MetaCyc RXN-18198
Gene names in square brackets are Swiss-Prot proteins with that EC number.

Pathway: L-homomethionine biosynthesis (MetaCyc pathway; reactions matched in BKMS-react)